Thyroid
KEGG drug group DG01993

Class:
Hormonal agent
DG01953  Thyroid preparation
DG01608  Thyroid hormone replenisher

Members:
D06482  Thyroid (USP)
D01012  Dried thyroid (JP18)
